Enin (cpd08922) in ModelSEED biochemistry

formula C23H24O12, charge 0, mass 491.0; SMILES COc1cc(-c2[o+]c3cc(O)cc([O-])c3cc2O[C@@H]2O[C@H](CO)[C@@H](O)[C@H](O)[C@H]2O)cc(OC)c1O; InChIKey PXUQTDZNOHRWLI-OXUVVOBNSA-N

Synonyms: 3-(beta-D-glucopyranosyloxy)-7-hydroxy-2-(4-hydroxy-3,5-dimethoxyphenyl)chromenium-5-olate; Malvidin 3-O-glucoside; Malvidin-3-glucoside; malvidin 3-O-beta-D-glucoside

KEGG C12140; MetaCyc CPD-15196; ChEBI 144782

Formed in:
- Ethylene + Mirtillin => Enin (rxn04405)
- Mirtillin <=> Enin (rxn07114)
- UDP-glucose + Malvidin <=> UDP + Enin (rxn55069)